NTN4 (netrin 4)
Signalling relations curated in SPIKE. Organism: Homo sapiens.

Interacts with: PLSCR1 (IP) [PMID 16189514, 16713569]; ADAMTSL4 (IP) [PMID 16189514]